DCAF6: innate immunity interactions
Curated in InnateDB. Organism: Homo sapiens.

CUL4A physically associates with DCAF6 (IQWD1) (physical association). anti tag coimmunoprecipitation, epithelial cell, embryonic kidney cell line, PMID 21145461